Pathway figure: Schematic illustration depicting a proposed model of the molecular mechanism of PVT1 in gemcitabine resistance in human pancreatic cancer
Paper: LncRNA PVT1 promotes gemcitabine resistance of pancreatic cancer via activating Wnt/β-catenin and autophagy pathway through modulating the miR-619-5p/Pygo2 and miR-619-5p/ATG14 axes. Cefan Zhou, et al. Mol Cancer. 2020;19:118. PMC7389684, Fig. 10
Automatic matches of the figure's words to Homo sapiens gene names (unchecked): PVT1, ATG14, AGO2, PYGO2, CTNNB1
